Regulon: phoQ regulon
Species: Pseudomonas aeruginosa PAO1
Database: Abasy Atlas
Regulator gene: PA1180, two-component sensor PhoQ

Activated targets (3):
- phoQ (PA1180), two-component sensor PhoQ: strong evidence
- phoP (PA1179), two-component response regulator PhoP: strong evidence
- oprH (PA1178), PhoP/Q and low Mg2+ inducible outer membrane protein H1: strong evidence
